A drug

[Properties]
  Formula: C14H17N3O4
  Exact mass: 291.1219
  Mol weight: 291.30

[Efficacy]
  Antiarrhythmic

Name of this drug: Danegaptide (USAN/INN)
KEGG drug D09599

[Comment]
  Treatment of cardiac arrhythmias

[Cross-references]
  CAS: 943134-39-2
  PubChem: 124490339
  LigandBox: D09599
